Enzyme: RNF2
Organism: Homo sapiens
Modification: ubiquitination
Protein name: E3 ubiquitin-protein ligase RING2

Substrates and sites (the sources may list a subunit or partner of the modifying enzyme):
AMBRA1: Lys45 [SIGNOR; PMID 24980959]